# HSD11B1
Type: protein
Organism: Homo sapiens
Identifier: P28845
Protein name: 11-beta-hydroxysteroid dehydrogenase 1

Curated causal relations that act on it:
1. CEBPA (CCAAT/enhancer-binding protein alpha) increases the expression of HSD11B1 by transcriptional regulation.
  Evidence (PMID 19088256; Homo sapiens): Cotransfection with human CCAAT/enhancer binding protein-alpha (C/EBPalpha) and C/EBPbeta-LAP expression vectors activated the HSD11B1 promoter with the strongest effect within the same region.
2. CEBPB (CCAAT/enhancer-binding protein beta) increases the expression of HSD11B1 by transcriptional regulation.
  Evidence (PMID 19088256; Homo sapiens): In conclusion, C/EBPalpha and C/EBPbeta control basal transcription, and TNF-alpha upregulates 11beta-HSD1, most likely by p38 MAPK-mediated increased binding of C/EBPbeta to the human HSD11B1 promoter.